L-leucine biosynthesis in Trichodesmium erythraeum (strain IMS101)

Class: Amino-acid biosynthesis

Sub-pathway: L-leucine from 3-methyl-2-oxobutanoate
Step 1 of 4: 2-isopropylmalate synthase, gene leuA (Tery_2253), UniProt Q112U2, EC 2.3.3.13
  3-methyl-2-oxobutanoate + acetyl-CoA + H2O = (2S)-2-isopropylmalate + CoA + H(+) [RHEA:21524]
  Cofactors: Mn(2+)
  Location: Cytoplasm
  Evidence for the pathway: by sequence model
